Data analysis workflow
Patients with early-stage oropharyngeal cancer can be identified with label-free serum proteomics. Anna Tuhkuri, et al. Br J Cancer. 2018 Jul 17;119(2):200-212. PMC6048110, F1

Data analysis workflow. Protein quantification data were from ultra-definition MSE, and proteins with two or more unique peptides were approved for identification. ANOVA cut-off of 0.05 was used. PCA: principal component analysis is used to visualise the variation between groups. OPLS–DA: latent structures discriminant analysis brings data for the S-plot for an efficient comparison of protein expression profiles. PPI: protein–protein interaction network gives the known and predicted functional and physical associations between single proteins in the S-plot. IPA: Ingenuity pathway analysis is an analysis tool revealing pathways and potential networks associated with the given data

Possible Homo sapiens genes, matched automatically to the figure's text: FLVCR1, NOVA2, BCR
